Selenocysteinyl-tRNA(Sec) biosynthesis in Saccharolobus islandicus (strain Y.N.15.51 / Yellowstone #2) (Sulfolobus islandicus)

Class: Aminoacyl-tRNA biosynthesis

Sub-pathway: L-seryl-tRNA(Sec) from L-serine and tRNA(Sec)
Step 1 of 1: Serine--tRNA ligase, gene serS (YN1551_1302), UniProt C3NGY7, EC 6.1.1.11
  tRNA(Ser) + L-serine + ATP = L-seryl-tRNA(Ser) + AMP + diphosphate + H(+) [RHEA:12292]
  tRNA(Sec) + L-serine + ATP = L-seryl-tRNA(Sec) + AMP + diphosphate + H(+) [RHEA:42580]
  Location: Cytoplasm
  Evidence for the pathway: by sequence model
